ACTR3BP2 (Homo sapiens): relations recorded in Comparative Toxicogenomics Database

ACTR3BP2 is affected by sodium arsenite [PMID 29301061].